Reaction: UDP-2-acetamido-2,6-dideoxy-beta-L-arabino-hexos-4-ulose + L-Glutamate <=> UDP-4-amino-4,6-dideoxy-N-acetyl-beta-L-idosamine + 2-Oxoglutarate
KEGG reaction R12606

[Equation]
UDP-2-acetamido-2,6-dideoxy-beta-L-arabino-hexos-4-ulose + L-Glutamate <=> UDP-4-amino-4,6-dideoxy-N-acetyl-beta-L-idosamine + 2-Oxoglutarate

[Compounds]
  L-Glutamate (C00025, C5H9NO4)
  2-Oxoglutarate (C00026, C5H6O5)
  UDP-2-acetamido-2,6-dideoxy-beta-L-arabino-hexos-4-ulose (C19823, C17H25N3O16P2)
  UDP-4-amino-4,6-dideoxy-N-acetyl-beta-L-idosamine (C22276, C17H28N4O15P2)

[Substrate-product pairs]
  UDP-2-acetamido-2,6-dideoxy-beta-L-arabino-hexos-4-ulose / UDP-4-amino-4,6-dideoxy-N-acetyl-beta-L-idosamine (RC00781)

[Pathways]
  O-Antigen nucleotide sugar biosynthesis (map00541)
  Metabolic pathways (map01100)
  Biosynthesis of nucleotide sugars (map01250)

[Enzymes]
  (EC 2.6.1.-)

[Orthologs]
  UDP-4-amino-4,6-dideoxy-N-acetyl-beta-L-idosamine transaminase / UDP-N-acetylbacillosamine transaminase (elg2, lea2, K24280)

[Comment]
  transaminase
